# O1a-O2x:*-P1b:C1c-C1y; P1b-P1b:O2c+*-*+O2x:O1c+O1c+O2b-O1c+O1c+O2x
KEGG reaction class RC01782 (atom-type changes at the reaction centre, the different atoms and the matched atoms)

Substrate-product pairs
* FAD / Riboflavin cyclic-4',5'-phosphate

Reactions
* FAD <=> AMP + Riboflavin cyclic-4',5'-phosphate (R07636)
